# PGE2 (made or released through PTGES)
Organism: Homo sapiens

Receptors in cell-cell communication lists:
- PTGER1 (Prostaglandin E2 receptor EP1 subtype): listed by CellChatDB v2; Prostaglandin signalling; non-protein signaling; PMID 34949672, 21508345
- PTGER2 (Prostaglandin E2 receptor EP2 subtype): listed by CellChatDB v2; Prostaglandin signalling; non-protein signaling; PMID 34949672, 21508345
- PTGER3 (Prostaglandin E2 receptor EP3 subtype): listed by CellChatDB v2; Prostaglandin signalling; non-protein signaling; PMID 34949672, 21508345
- PTGER4 (Prostaglandin E2 receptor EP4 subtype): listed by CellChatDB v2; Prostaglandin signalling; non-protein signaling; PMID 34949672, 21508345